Cell wall polysaccharide biosynthesis in Escherichia coli (strain K12)

Class: Cell wall biogenesis

Member: Murein DD-endopeptidase MepH, gene mepH (b1655), UniProt P76190, EC 3.4.-.-
  Function: A murein DD-endopeptidase with specificity for D-Ala-meso-diaminopimelic acid (mDAP) cross-links. Its role is probably to cleave D-Ala-mDAP cross-links to allow insertion of new glycans and thus cell wall expansion. Functionally redundant with MepM and MepH. Partially suppresses an mepS disruption mutant.
Member: Peptidoglycan L,D-endopeptidase MepK, gene mepK (b0926), UniProt P0AB06, EC 3.4.-.-
  Cofactors: Zn(2+)
  Function: L,D-endopeptidase that cleaves meso-diaminopimelic acid (mDAP)-mDAP cross-links in peptidoglycan (PubMed:30940749). It works in conjunction with other elongation-specific D,D-endopeptidases to make space for efficient incorporation of nascent peptidoglycan strands into the sacculus and thus enable cell wall expansion (PubMed:30940749). In vitro, is able to cleave the mDAP cross-links of soluble muropeptides and of intact peptidoglycan sacculi (PubMed:30940749). Shows a weak D,D-endopeptidase activity (PubMed:30940749).
  Evidence for the pathway: curator inference (PMID:30940749)
Member: Murein DD-endopeptidase MepM, gene mepM (b1856), UniProt P0AFS9, EC 3.4.24.-
  Cofactors: Zn(2+), Ca(2+)
  Location: Cell inner membrane; Single-pass membrane protein
  Function: A murein DD-endopeptidase with specificity for D-Ala-meso-diaminopimelic acid (mDAP) cross-links. Its role is probably to cleave D-Ala-mDAP cross-links to allow insertion of new glycans and thus cell wall expansion. Functionally redundant with MepM and MepH. Partially suppresses an mepS disruption mutant.
Member: Murein DD-endopeptidase MepS/Murein LD-carboxypeptidase, gene mepS (b2175), UniProt P0AFV4, EC 3.4.-.-, 3.4.17.13
  N-acetyl-D-glucosaminyl-N-acetylmuramoyl-L-alanyl-meso-2,6-diaminoheptanedioyl-D-alanine + H2O = N-acetyl-D-glucosaminyl-N-acetylmuramoyl-L-alanyl-meso-2,6-diaminoheptanedioate + D-alanine [RHEA:48688]
  Location: Cell outer membrane; Lipid-anchor
  Function: A murein DD-endopeptidase with specificity for D-Ala-meso-diaminopimelic acid (mDAP) cross-links. Its role is probably to cleave D-Ala-mDAP cross-links to allow insertion of new glycans and thus cell wall expansion. Functionally redundant with MepM and MepH. Also has weak LD-carboxypeptidase activity on L-mDAP-D-Ala peptide bonds. Partially suppresses a prc disruption mutant.
